ADP-L-glycero-beta-D-manno-heptose biosynthesis in Salmonella typhimurium (strain LT2 / SGSC1412 / ATCC 700720)

Class: Nucleotide-sugar biosynthesis

Sub-pathway: ADP-L-glycero-beta-D-manno-heptose from D-glycero-beta-D-manno-heptose 7-phosphate
Step 1 of 4: Bifunctional protein HldE, gene hldE (STM3200), UniProt Q7CPR9, EC 2.7.1.167, 2.7.7.70
  D-glycero-beta-D-manno-heptose 7-phosphate + ATP = D-glycero-beta-D-manno-heptose 1,7-bisphosphate + ADP + H(+) [RHEA:27473]
  D-glycero-beta-D-manno-heptose 1-phosphate + ATP + H(+) = ADP-D-glycero-beta-D-manno-heptose + diphosphate [RHEA:27465]
Step 2 of 4: D-glycero-beta-D-manno-heptose-1,7-bisphosphate 7-phosphatase, gene gmhB (STM0248), UniProt Q8ZRM8, EC 3.1.3.82
  D-glycero-beta-D-manno-heptose 1,7-bisphosphate + H2O = D-glycero-beta-D-manno-heptose 1-phosphate + phosphate [RHEA:28518]
  Cofactors: Mg(2+), Zn(2+)
  Location: Cytoplasm
  Function: Converts the D-glycero-beta-D-manno-heptose 1,7-bisphosphate intermediate into D-glycero-beta-D-manno-heptose 1-phosphate by removing the phosphate group at the C-7 position.
Step 3 of 4: Bifunctional protein HldE, gene hldE (STM3200), UniProt Q7CPR9, EC 2.7.1.167, 2.7.7.70
  D-glycero-beta-D-manno-heptose 7-phosphate + ATP = D-glycero-beta-D-manno-heptose 1,7-bisphosphate + ADP + H(+) [RHEA:27473]
  D-glycero-beta-D-manno-heptose 1-phosphate + ATP + H(+) = ADP-D-glycero-beta-D-manno-heptose + diphosphate [RHEA:27465]
Step 4 of 4: ADP-L-glycero-D-manno-heptose-6-epimerase, gene hldD (STM3710), UniProt P67912, EC 5.1.3.20
  ADP-D-glycero-beta-D-manno-heptose = ADP-L-glycero-beta-D-manno-heptose [RHEA:17577]
  Cofactors: NADP(+)
  Evidence for the pathway: by sequence model
